3-dimethylselenopropionaldehyde (cpd24010) in ModelSEED biochemistry

formula C5H11OSe, charge 1, mass 166.0; SMILES C[Se+](C)CCC=O; InChIKey FGNDBYKOPHPOBA-UHFFFAOYSA-N

Synonyms: 3-dimethylselenopropanal; DMSeP-aldehyde

MetaCyc CPD-13720

Formed in:
- H2O + O2 + DMSeP-amine <=> NH3 + H2O2 + 3-dimethylselenopropionaldehyde (rxn23138)
Consumed in:
- 3-dimethylselenopropionaldehyde => DMSeP (rxn23139, EC 1.2.-.-)
- H2O + Acceptor + 3-dimethylselenopropionaldehyde <=> H+ + DMSeP + Donor-H2 (rxn44340, EC 1.2.-.-)